# immunoglobulin mu Fc receptor
KEGG ortholog K29089
Symbol: FCMR
